A KEGG ortholog group

Pathways:
- Bacterial secretion system (map03070)

Functional classification:
- KEGG Orthology (KO) > Brite Hierarchies > Protein families: signaling and cellular processes > Secretion system
- Secretion system > Type VI secretion system > Imp/Vas secretion system core components

This ortholog is type VI secretion system protein ImpK.
KEGG ortholog K11892
Symbol: impK, ompA, vasF, dotU

Genes in model organisms:
- Pseudomonas aeruginosa PAO1: PA0078, PA1668, PA2362

Cross-references:
- COG: COG3455
- TC: 3.A.23.1

References:
- Filloux A et al. The bacterial type VI secretion machine: yet another player for protein transport across membranes. Microbiology 154:1570-83 (2008) doi:10.1099/mic.0.2008/016840-0
- Coulthurst SJ. The Type VI secretion system - a widespread and versatile cell targeting system. Res Microbiol 164:640-54 (2013) doi:10.1016/j.resmic.2013.03.017
